Possible Homo sapiens genes, matched automatically to the figure's text: EGFR, ERBB2, CRK, PTK2, PPP2R5E, PHLPP2, SRC, ABL2, PAK2, PXN, TSC2, MAP2K4, ILK, MAP2K2, VCL, RHOA, MAPK9, MAPK8, PIKFYVE, EIF4EBP1, RPS6, JUN

Caption: SPRY-altered signaling network profiles in mammary stromal fibroblasts. A phosphorylation network centered on receptor tyrosine kinase (RTK) signaling cascades was reconstructed according to KSR and KEGG pathway enrichment. The biological processes underlying the pathway network, such as cytoskeleton remodeling, cell proliferation and cell cycle progression, are shown in the schematic diagram. Khaki ellipses indicate targeted proteins, while gray ellipses indicate un-targeted proteins in this study. Kinases and phosphatase inhibitors are shown in pink and gray-green ellipses, respectively. Orange dots represent up-regulated phosphosites and down-regulated phosphosites are marked with blue dots and previously reported phosphosites are labeled with “+”. The different line types indicate different regulation mechanisms between two proteins. Phosphorylating and dephosphorylating relationships are also illustrated in the diagram with red and green circles, respectively.
Paper: Quantitative Phosphoproteomics Reveals System-Wide Phosphorylation Network Altered by Spry in Mouse Mammary Stromal Fibroblasts. Tiezhu Shi, et al. Int J Mol Sci. 2019 Nov;20(21):5400. PMC6862705, F5
Pathway figure: SPRY-altered signaling network profiles in mammary stromal fibroblasts
